Hydrogen sulfide biosynthesis in Ectopseudomonas mendocina (strain ymp) (Pseudomonas mendocina)

Class: Sulfur metabolism

Sub-pathway: sulfite from sulfate
Step 1 of 3: Sulfate adenylyltransferase subunit 2, gene cysD (Pmen_0890), UniProt A4XQP2, EC 2.7.7.4
  sulfate + ATP + H(+) = adenosine 5'-phosphosulfate + diphosphate [RHEA:18133]
  Evidence for the pathway: by sequence model
